BreR regulon
Vibrio cholerae MJ-1236, CollecTF

Regulator gene: Q9KR96

Repressed targets (3):
- VCD_002636: site AAAGTAAACTCGTTGGTGTACTTT at NC_012668.1:1784797-1784820, Beta-gal reporter assay, DNA-array expression analysis, DNAse footprinting, EMSA, Motif-discovery, Site directed mutagenesis, PMID 23144245
Operon VCD_002628 to VCD_002627
  - VCD_002628: site AATGTACACCCGAAAGTTTACTTT at NC_012668.1:1776048-1776071, Beta-gal reporter assay, DNA-array expression analysis, DNAse footprinting, EMSA, Motif-discovery, Site directed mutagenesis, PMID 23144245; site CATGTTAAACCAAGAGTTTAGTTT at NC_012668.1:1776219-1776242, Beta-gal reporter assay, DNA-array expression analysis, DNAse footprinting, EMSA, Motif-discovery, Site directed mutagenesis, PMID 23144245
  - VCD_002627
